MNXR155891: Lipopolysaccharide with a short O-antigenconsisting of 15 repeat unitsgroup O:55 export

Reaction: Periplasmic lipopolysaccharide group O:55 with a short O antigen polysaccharide [side 1] = Periplasmic lipopolysaccharide group O:55 with a short O antigen polysaccharide [side 2]
Mass and charge balanced. Transport between compartments.
Compounds:
- Periplasmic lipopolysaccharide group O:55 with a short O antigen polysaccharide (MNXM1092164; biggM:LPS55_ST)

The same reaction in each source database:
- BiGG DM_LPS55_ST_p (Lipopolysaccharide with a short O-antigenconsisting of 15 repeat unitsgroup O:55 export): Periplasmic lipopolysaccharide group O:55 with a short O antigen polysaccharide [model boundary] = Periplasmic lipopolysaccharide group O:55 with a short O antigen polysaccharide [periplasm]
- BiGG LPS55TL (Lipopolysaccharide with long O-antigen consisting of 25 repeat units group O:55 lpt translocase via ATP binding cassette): Periplasmic lipopolysaccharide group O:55 with a short O antigen polysaccharide [extracellular] = Periplasmic lipopolysaccharide group O:55 with a short O antigen polysaccharide [periplasm]
